MNXR204326: reaction in the MetaNetX namespace

Reaction: H(+) (MNXM1) [side 1] + ADP (MNXM40333) [side 1] + 5R-HETE (MNXM488526) [side 2] + phosphate (MNXM9) [side 1] = ATP (MNXM3) [side 1] + 5R-HETE (MNXM488526) [side 1] + H2O (WATER) [side 1]
Mass and charge balanced. Transport between compartments.
Compounds:
- H(+) (MNXM1; mnx:PROTON), H, charge 1, SMILES [H+]
- ADP (MNXM40333; chebi:456216), C10H12N5O10P2, charge -3, SMILES NC1=NC=NC2=C1N=CN2[C@@H]1O[C@H](COP(=O)([O-])OP(=O)([O-])[O-])[C@@H](O)[C@H]1O
- 5R-HETE (MNXM488526; chebi:165284), C20H32O3, charge 0, SMILES CCCCC/C=C\C/C=C\C/C=C\C=C\[C@H](O)CCCC(=O)O
- phosphate (MNXM9; chebi:43474), HO4P, charge -2, SMILES [H]OP(=O)([O-])[O-]
- ATP (MNXM3; chebi:30616), C10H12N5O13P3, charge -4, SMILES NC1=NC=NC2=C1N=CN2[C@@H]1O[C@H](COP(=O)([O-])OP(=O)([O-])OP(=O)([O-])[O-])[C@@H](O)[C@H]1O
- H2O (WATER; mnx:WATER), H2O, charge 0, SMILES [H]O[H]

The same reaction in each source database:
- VMH C04805ATP: Water [cytosol] + ATP [cytosol] + 5(S)-HETE [cytosol] => h [cytosol] + ADP [cytosol] + hydrogenphosphate [cytosol] + 5(S)-HETE [extracellular]
